A biochemical reaction

## Equation
Copalyl diphosphate <=> Miltiradiene + Diphosphate

## Compounds
  Diphosphate (C00013, H4P2O7)
  Copalyl diphosphate (C11901, C20H36O7P2)
  Miltiradiene (C20711, C20H32)

## Substrate-product pairs
  Copalyl diphosphate / Miltiradiene (RC03205)

## Pathways
  Diterpenoid biosynthesis (map00904)
  Biosynthesis of secondary metabolites (map01110)

This reaction is (+)-copaly-diphosphate diphosphate-lyase (cyclizing, miltiradiene-forming).
KEGG reaction R10585

## Enzymes
  miltiradiene synthase (EC 4.2.3.131)

## Orthologs
  miltiradiene synthase / copalyl diphosphate synthase (MDS, K18113)

## Cross-references
  RHEA: 33986
